choline O-acetyltransferase
Class: enzyme
Family: Acetylcholine turnover
Genes: human CHAT; mouse Chat; rat Chat

Ligands:
naphthylvinylmethylpyridine (inhibitor, inhibition; pIC50 6.5; mouse; PMID 3351860)